Aryl-Amines (cpd22400) in ModelSEED biochemistry

formula C6H2NR5, charge 0; SMILES *c1c(*)c(*)c(N)c(*)c1*

Synonyms: an aniline

MetaCyc Aryl-Amines

Consumed in:
- 5 H+ + Aryl-Amines + UDP-GLUCOSE <=> UDP + N-D-Glucosylarylamine (rxn19195, EC 2.4.1.71)
- Acetyl-CoA + 5 H+ + Aryl-Amines <=> CoA + N-Acetylarylamine (rxn19196, EC 2.3.1.5)
- Acetyl-CoA + Aryl-Amines <=> CoA + N-acetylarylamines (rxn41416, EC 2.3.1.5)
- UDP-glucose + Aryl-Amines <=> UDP + H+ + N-D-Glucosylarylamine (rxn47249, EC 2.4.1.71)